pyridine-4-aldoxime
Rattus norvegicus, Comparative Toxicogenomics Database, MeSH C050580

Effects on cell and tissue processes:
- pyridine-4-aldoxime inhibits the reaction [benthiocarb results in decreased ATP hydrolysis activity], in Brain (PMID 2476098)
